Mitochondrial fatty acid beta-oxidation in Drosophila melanogaster (Fruit fly)

Class: Lipid metabolism

Member: Medium-chain specific acyl-CoA dehydrogenase, mitochondrial, gene Mcad, UniProt Q9VSA3, EC 1.3.8.7
  a medium-chain 2,3-saturated fatty acyl-CoA + oxidized [electron-transfer flavoprotein] + H(+) = a medium-chain (2E)-enoyl-CoA + reduced [electron-transfer flavoprotein] [RHEA:14477] PMID:29563254
  Cofactors: FAD
  Location: Mitochondrion matrix. Cytoplasm, cytosol
  Function: Medium-chain specific acyl-CoA dehydrogenase that catalyzes the first step of mitochondrial fatty acid beta-oxidation, an aerobic process that breaks down fatty acids into acetyl-CoA and allows the production of energy from fats (PubMed:29563254). The first step of fatty acid beta-oxidation consists in the removal of one hydrogen from C-2 and C-3 of the straight-chain fatty acyl-CoA thioester, resulting in the formation of trans-2-enoyl-CoA (By similarity). Electron transfer flavoprotein (ETF) is the electron acceptor that transfers electrons to the main mitochondrial respiratory chain via ETF-ubiquinone oxidoreductase (ETF dehydrogenase) (By similarity). May contribute to Pink1-mediated regulation of fatty acid and amino acid metabolism, through a mechanism that is independent of its acyl-CoA dehydrogenase activity (PubMed:29563254).
  Evidence for the pathway: experimental (PMID:29563254)
